MNXR180780: phosphatidate phosphatase (16:0/18:1(9Z))

Reaction: 1,2-Diacyl-sn-glycerol (1-hexadecanoyl,2-(9Z)-octadecenoyl, 16:0/18:1(9Z)) (MNXM145574) + phosphate (MNXM9) = 1-Hexadecanoyl-2-(9Z-octadecenoyl)-sn-glycero-3-phosphate (MNXM739326) + H2O (WATER)
Not balanced or not checked.
Compounds:
- 1,2-Diacyl-sn-glycerol (1-hexadecanoyl,2-(9Z)-octadecenoyl, 16:0/18:1(9Z)) (MNXM145574; biggM:12dgr1601819Z)
- phosphate (MNXM9; chebi:43474), HO4P, charge -2, SMILES [H]OP(=O)([O-])[O-]
- 1-Hexadecanoyl-2-(9Z-octadecenoyl)-sn-glycero-3-phosphate (MNXM739326; keggC:C13889), C37H71O8P, charge 0, SMILES CCCCCCCC/C=C\CCCCCCCC(=O)OC(COC(=O)CCCCCCCCCCCCCCC)COP(=O)(O)O
- H2O (WATER; mnx:WATER), H2O, charge 0, SMILES [H]O[H]

The same reaction in each source database:
- ModelSEED rxn34996 (phosphatidate phosphatase (16:0/18:1(9Z)); R_PAPA1601819Z): H2O + 1-Hexadecanoyl-2-(9Z-octadecenoyl)-sn-glycero-3-phosphate = Phosphate + 1,2-Diacyl-sn-glycerol (1-hexadecanoyl,2-(9Z)-octadecenoyl, 16:0/18:1(9Z))
- ModelSEED rxn34997 (phosphatidate phosphatase (16:0/18:1(9Z)), chloroplast; R_PAPA1601819Zh; phosphatidate phosphatase (16:0/18:1(9Z))): H2O + 1-Hexadecanoyl-2-(9Z-octadecenoyl)-sn-glycero-3-phosphate = Phosphate + 1,2-Diacyl-sn-glycerol (1-hexadecanoyl,2-(9Z)-octadecenoyl, 16:0/18:1(9Z))
